Reaction catalysed:
- aurachin C + NADH + O2 + H(+) = 4-hydroxy-2-methyl-3-oxo-4-[(2E,6E)-farnesyl]-3,4-dihydroquinoline 1-oxide + NAD(+) + H2O
- aurachin C + NADPH + O2 + H(+) = 4-hydroxy-2-methyl-3-oxo-4-[(2E,6E)-farnesyl]-3,4-dihydroquinoline 1-oxide + NADP(+) + H2O
Rhea reactions: aurachin C + NADH + O2 + H(+) = 4-hydroxy-2-methyl-3-oxo-4-[(2E,6E)-farnesyl]-3,4-dihydroquinoline 1-oxide + NAD(+) + H2O (RHEA:49000); aurachin C + NADPH + O2 + H(+) = 4-hydroxy-2-methyl-3-oxo-4-[(2E,6E)-farnesyl]-3,4-dihydroquinoline 1-oxide + NADP(+) + H2O (RHEA:49004)
Cofactors recorded on its proteins: FAD (1)

Swiss-Prot proteins (1 in 1 organisms):
- Allostigmatella aurantiaca (Stigmatella aurantiaca): auaG (H1ZZA4)

This is EC 1.14.13.222, aurachin C monooxygenase/isomerase.
Other names: aurachin C monooxygenase
Class: Oxidoreductases (EC 1.-.-.-) > Acting on paired donors, with incorporation or reduction of molecular oxygen. The oxygen incorporated need not be derived from O2 (EC 1.14.-.-) > With NADH or NADPH as one donor, and incorporation of one atom of oxygen (EC 1.14.13.-)
Comments:
- The aurachin C monooxygenase from the bacterium Stigmatella aurantiaca accepts both NADH and NADPH as cofactor, but has a preference for NADH.
- It catalyzes the initial steps in the conversion of aurachin C to aurachin B.
- The FAD-dependent monooxygenase catalyzes the epoxidation of the C2-C3 double bond of aurachin C, which is followed by a semipinacol rearrangement, causing migration of the farnesyl group from C3 to C4.
